DNA damage and the programmed cell death pathway (apoptosis) induced by radiotherapy
Enhancing the efficacy of immunotherapy using radiotherapy. Synat Keam, et al. Clin Transl Immunology. 2020;9(9):e1169. PMC7507442, F1

DNA damage and the programmed cell death pathway (apoptosis) induced by radiotherapy. Double‐ and single‐strand breaks induced by radiotherapy are sensed by Mre11/Rad50/Nbs1 and Rad1/Rad9/Hus1 and Rad17/RFC complexes, respectively. Mre11/Rad50/Nbs1 then recruits ataxia telangiectasia‐mutated protein (ATM), which phosphorylates checkpoint protein kinase 2 (CHK2). Rad1/Rad9/Hus1 and Rad17/RFC recruit ataxia telangiectasia and rad 3‐related (ATR), which phosphorylates checkpoint protein kinase 1 (CHK1). Activated CHK2 and CHK1 arrest cell cycle progression for DNA repair through homologous recombination (HR), nonhomologous end‐joining (NHEJ), poly (ADP‐ribose) polymerase (PARP) and γ‐H2AX. If DNA is repaired, cells will resume their normal cycles. However, if the damage is substantial, CHK2/CHK1 will phosphorylate P53 by dissociating P53 from mouse double minute 2 (MDM2), leading to the accumulation of transcriptionally active P53. The P53 then triggers the expression of pro‐apoptotic genes, namely p53‐upregulated modulator of apoptosis (PUMA) and BCL2‐associated X protein (BAX). PUMA disassembles complex P53 and anti‐apoptotic protein (BCL‐XL) in the cytoplasm. Liberated P53 disrupts pro‐apoptotic BAX and anti‐apoptotic BCL2 complex. Released BAX permeabilises mitochondrial outer membrane releasing cytochrome C, which binds to apoptotic protease‐activating factor (Apaf) and adenosine triphosphate (ATP) to form apoptosome and activate caspase‐9 and finally effector caspase‐3 and caspase‐7 inducing intrinsic apoptosis. Moreover, P53 also transactivates the death receptor (Fas/CD95) and death ligand (FasL/CD178). The interaction of Fas and FasL leads to trimerisation of CD95 and clustering of intracellular death domain (DD). DD then recruits FAS cell‐surface death receptor‐associated death domain (FADD). The FADD activates procaspase‐8 (PCASP‐8) forming death‐inducing signalling complex (DISC), which will further produce effector caspase‐3 and caspase‐7 cleaving DNA repair proteins such as PARP, structural protein, inducing membrane blebbing and DNA fragmentation leading to extrinsic cell death.

Possible Homo sapiens genes, matched automatically to the figure's text: SSB, FADD, RAD1, MRE11, ATM, ATR, MDM2, BAX, BCL2
Possible Mus musculus genes, matched automatically to the figure's text: Fasl, Fas, Ssb, Fadd, Rad1, Atm, Atr, Mdm2, Bax, Bcl2
